FRAS1-related extracellular matrix protein 1 (gene FREM1, UniProt Q5H8C1, HMDBP07691, locus 9p22.3); also called Protein QBRICK

Organism: Homo sapiens
Location: Secreted; extracellular space; extracellular matrix; basement membrane
General function: Involved in binding
Specific function: Extracellular matrix protein that plays a role in epidermal differentiation and is required for epidermal adhesion during embryonic development
Domains: Lectin_C (PF00059), Calx-beta (PF03160)

Associated metabolites:
Calcium

Gene Ontology:
Component: cell part; membrane part; intrinsic to membrane; integral to membrane
Function: binding
Process: cellular process; cell communication

References:
PMID 14702039, PMID 15489334, PMID 15164053, PMID 17974005, PMID 15878328, PMID 19732862